Pathway figure: Schematic diagram depicting the mechanism of PTxB-mediated desensitization of CXCR4
Paper: Pertussis Toxin Signals through the TCR to Initiate Cross-Desensitization of the Chemokine Receptor CXCR4. Olivia D. Schneider, et al. J Immunol. ;182(9):5730-5739. PMC2766007, F8

Caption: Schematic diagram depicting the mechanism of PTxB-mediated desensitization of CXCR4. A, SDF-1α binding to the extracellular domains of CXCR4 causes a conformational change in CXCR4, enabling activation of associated G proteins. Gαi proteins inhibit adenylate cyclase while the βγ proteins trigger an intracellular Ca2+ release. These events, in addition to others, result in cellular chemotaxis to SDF-1α. B, Treatment with the B subunit of PTx or an anti-CD3 (αCD3) mAb initiates the TCR signaling pathway resulting in the activation of many proteins, including a variety of kinases. We propose that kinases (PKCs or GRKs) activated by the TCR can phosphorylate CXCR4 to promote its internalization and uncoupling from G proteins. Subsequently, the decreased availability of CXCR4 on the cell surface and/or is inability to couple to G proteins results in CXCR4 that cannot respond to SDF-1α. Thus, TCR signaling results in a rapid and transient block of chemotaxis to SDF-1α.
